probable transcriptional regulator (PA3423)

Organism: Pseudomonas aeruginosa PAO1
Location: Unknown
General function: regulation of transcription, DNA-templated
Specific function: DNA binding, sequence-specific DNA binding transcription factor activity, sequence-specific DNA binding